Curated chemical-gene interactions, Comparative Toxicogenomics Database
Organism: Bos taurus

Interactions in context:
- the compound inhibits the reaction [[Glucose results in increased chemical synthesis of Superoxides] which results in decreased activity of GAPDH protein] (PMID 11050244)
- the compound inhibits the reaction [Glucose results in decreased phosphorylation of SP1 protein] (PMID 11050244)
- the compound inhibits the reaction [Glucose results in increased O-linked glycosylation of SP1 protein] (PMID 11050244)

Compound: Thenoyltrifluoroacetone (MeSH D013804)
